RNA processing and degradation, bacterial

Functional roles, each with the reactions it catalyses.

Ribonuclease III (EC 3.1.26.3)
  (nothing) <=> RNA transcription (rxn13784)

Class: RNA Metabolism > RNA processing and modification